Predicted human protein complexes, hu.MAP 2.0, confidence level 1 of 5 (1 is the highest)

Complex 04563: COPS6, COPS2
Complex 04588: RNASEH2A, RNASEH2C
Complex 04599: MCCC2, MCCC1
Complex 04628: EBNA1BP2, BRIX1
Complex 04722: RANBP1, RAN
Complex 04734: FOXD4L1, FOXD4
Complex 04740: KIR2DS1, KIR3DL1, KIR2DS2, KIR2DS5
Complex 04744: AKR7A3, AKR7L
Complex 04750: RPF2, RRS1
Complex 04771: PDHA1, PDHB
Complex 04786: GNAS, GNAL
Complex 04862: HNRNPA1L2, HNRNPA1
Complex 04873: BABAM2, BABAM1
Complex 05035: BTF3L4, NACA2, BTF3
Complex 05095: VPS26A, VPS35, VPS29
Complex 05100: ARHGEF35, ARHGEF5
Complex 05140: CCDC93, CCDC22, COMMD3
Complex 05154: LILRB3, LILRA6
Complex 05181: EIF5A2, DOHH
Complex 05205: GTF3C1, GTF3C3, GTF3C5
Complex 05227: CNOT11, CNOT2
Complex 05249: RPL9;RPL9P7;RPL9P8;RPL9P9, RPL27
Complex 05324: GSTA5, GSTA2
Complex 05354: LEFTY2, LEFTY1
Complex 05361: ATP6AP1, ATP6AP2
Complex 05362: GTF2H2C;GTF2H2C_2, GTF2H2C
Complex 05378: MRPL39, MRPL1
Complex 05408: SOX21, SOX2
Complex 05429: NUP153, NUP50
Complex 05431: ARPC1B, ACTR2
Complex 05468: LSM6, LSM8, LSM2, LSM3
Complex 05622: RPL26L1, RPL27A, RPL13A, RPL10A, RPL23A, RPL18A, RPS15A, RPS11, RPL18, RPS19, RPL11, RPS18, RPL13, RPL10, RPL34, RPL36, RPL24, RPL23, RPS4X, RPS3A, RPL7A, RPL32, RPL19, RPS20, RPL31, RPL21, RPL30, RPL15, RPL35, RPL22, RPS23, RPLP0, RPL26, RPS16, RPS14, RPS25, RPL14, RPL12, RPL4, RPS8, RPS9, RPL3, RPS2, RPS5, RPS6, RPL7, RPL5, RPS3
Complex 05637: NUP214, NUP88
Complex 05704: SHC2, SHC1
Complex 05705: LILRA3, LILRB2
Complex 05793: XRCC6, XRCC5
Complex 05802: PLEKHA8, PLEKHA8P1
Complex 05812: SMC4, SMC2
Complex 05873: ADSS1, ADSS2
Complex 05882: CSDE1, STRAP